EC 2.3.1.20: diacylglycerol O-acyltransferase (BRENDA) (part 8 of 10)
Reaction: acyl-CoA + 1,2-diacyl-sn-glycerol = CoA + triacylglycerol

Xu, Y.; Caldo, K.M.P.; Pal-Nath, D.; Ozga, J.; Lemieux, M.J.; Weselake, R.J.; Chen, G. Properties and biotechnological applications of acyl-CoA diacylglycerol acyltransferase and phospholipid diacylglycerol acyltransferase from terrestrial plants and microalgae (2018), Lipids, 53, 663-688 .
Organisms: Arabidopsis thaliana, Arachis hypogaea, Boechera stricta, Chlamydomonas reinhardtii, Phaeodactylum tricornutum, Triadica sebifera, Brassica napus, Caenorhabditis elegans, Cuphea avigera, Cuphea avigera var. pulcherrima, Echium pitardii, Euonymus alatus, Glycine max, Linum usitatissimum, Mus musculus, Nicotiana tabacum, Olea europaea, Ricinus communis, Sesamum indicum, Thraustochytrium aureum, Tropaeolum majus, Umbelopsis ramanniana, Vernicia fordii, Zea mays
Function: metabolism (diacylglycerol acyltransferase (DGAT) catalyzes the last and committed step in the acyl-CoA-dependent biosynthesis of triacylglycerol (TAG), which appears to represent a bottleneck in oil accumulation in some oilseed species. Scheme for triacylglycerol (TAG) biosynthesis in developing seeds of oleaginous higher plants. Specific role of DGAT (EC 2.3.1.20) and PDAT (EC 2.3.1.158) genes in fatty acid biosynthesis, regulation, overview. DGAT catalyzes the final acylation of the sn-3 position of 1,2-diacyl-sn-glycerol (sn-1,2-DAG) to form TAG, which is the committed step in acyl-CoA-dependent TAG biosynthesis. TAG can also be synthesized through acyl-CoA-independent pathways via the catalytic action of PDAT, which catalyzes the transfer of an acyl moiety from the sn-2 position of phosphatidylcholine (PtdCho) to the sn-3 position of sn-1,2-DAG to yield TAG. The activation of DGAT1 in the maize is responsible for the increased embryo oil content in a high-oil maize line) [Zea mays]; metabolism (diacylglycerol acyltransferase (DGAT) catalyzes the last and committed step in the acyl-CoA-dependent biosynthesis of triacylglycerol (TAG), which appears to represent a bottleneck in oil accumulation in some oilseed species. Scheme for triacylglycerol (TAG) biosynthesis in developing seeds of oleaginous higher plants. Specific role of DGAT (EC 2.3.1.20) and PDAT (EC 2.3.1.158) genes in fatty acid biosynthesis, regulation, overview. DGAT catalyzes the final acylation of the sn-3 position of sn-1, 2-DAG to form TAG, which is the committed step in acyl-CoA-dependent TAG biosynthesis. TAG can also be synthesized through acyl-CoA-independent pathways via the catalytic action of PDAT, which catalyzes the transfer of an acyl moiety from the sn-2 position of phosphatidylcholine (PtdCho) to the sn-3 position of sn-1,2-DAG to yield TAG) [Nicotiana tabacum]; metabolism (diacylglycerol acyltransferase (DGAT) catalyzes the last and committed step in the acyl-CoA-dependent biosynthesis of triacylglycerol (TAG), which appears to represent a bottleneck in oil accumulation in some oilseed species. Scheme for triacylglycerol (TAG) biosynthesis in developing seeds of oleaginous higher plants. Specific role of DGAT (EC 2.3.1.20) and PDAT (EC 2.3.1.158) genes in fatty acid biosynthesis, regulation, overview. DGAT catalyzes the final acylation of the sn-3 position of sn-1,2-DAG to form TAG, which is the committed step in acyl-CoA-dependent TAG biosynthesis. TAG can also be synthesized through acyl-CoA-independent pathways via the catalytic action of PDAT, which catalyzes the transfer of an acyl moiety from the sn-2 position of phosphatidylcholine (PtdCho) to the sn-3 position of sn-1, 2-DAG to yield TAG) [Arabidopsis thaliana]; metabolism (the enzyme catalyzes the last and committed step in the acyl-CoA dependent biosynthesis of triacylglycerol) [Umbelopsis ramanniana]; metabolism (the enzyme catalyzes the last and committed step in the acyl-CoA dependent biosynthesis of triacylglycerol. Substantial contribution of DGAT1 to seed oil accumulation. Membrane-bound and soluble forms of the enzyme show very different amino-acid sequences and biochemical properties) [Mus musculus, Arabidopsis thaliana]; metabolism (the enzyme catalyzes the last and committed step in the acyl-CoAdependent biosynthesis of triacylglycerol) [Chlamydomonas reinhardtii, Phaeodactylum tricornutum, Brassica napus, Thraustochytrium aureum, Triadica sebifera, Umbelopsis ramanniana, Ricinus communis]; metabolism (the enzyme catalyzes the last and committed step in the acyl-CoAdependent biosynthesis of triacylglycerol. Substantial contribution of DGAT1 to seed oil accumulation. Membrane-bound and soluble forms of the enzyme show very different amino-acid sequences and biochemical properties) [Nicotiana tabacum, Arachis hypogaea, Linum usitatissimum, Tropaeolum majus, Ricinus communis, Vernicia fordii, Glycine max, Brassica napus, Olea europaea, Euonymus alatus, Sesamum indicum, Cuphea avigera var. pulcherrima, Caenorhabditis elegans]
Function: the expression of DGAT1 is found to be highly cold responsive and correlated with the cold tolerance in Boechera stricta lines [Boechera stricta]; the N-terminal region plays a role in self-oligomerization. The hydrophilic N-terminal region of DGAT1 constitutes the enzyme's regulatory domain, which is not necessary for catalysis. This domain is comprised of two distinct segments, specifically an intrinsically disordered region (IDR) and a folded segment. The IDR can form interactions that are important for dimerization and may allow it to partially mediate positive cooperativity. Truncation of this IDR results in a more active enzyme form, suggesting the IDR encompasses an autoinhibitory motif. N-terminal structure-function analysis of Brassica napus DGAT1, overview [Brassica napus]; physiological function (DGAT1 appears to play a role in freezing and/or drought stress responses in Arabidopsis thaliana. DGAT1 is suggested to be involved in maintaining a balance of DAG and acyl-CoA for the biosynthesis of membrane lipids and recycling of fatty acids to TAG under conditions where catabolic reactions are halted. Regulation of the enzyme, overview) [Arabidopsis thaliana]; physiological function (DGAT1 appears to play a role in freezing and/or drought stress responses in Brassica napus. Regulation of the enzyme, overview) [Brassica napus]; physiological function (regulation of the enzyme, overview) [Phaeodactylum tricornutum, Ricinus communis, Vernicia fordii, Arachis hypogaea, Glycine max, Nicotiana tabacum, Tropaeolum majus, Olea europaea, Euonymus alatus, Sesamum indicum, Cuphea avigera, Echium pitardii, Linum usitatissimum, Arabidopsis thaliana, Zea mays, Boechera stricta]; physiological function (regulation of the enzyme, overview. Arabidopsis thaliana DGAT3 appears to be involved in recycling of linoleic acid (18:2DELTA9cis,12cis) and alpha-linolenic acid (18:3DELTA9cis, 12cis,15cis) into for triacylglycerol (TAG) when TAG breakdown is blocked) [Arabidopsis thaliana]
Expression: DGAT1 overexpression during seed development in Brassica napus decreases the penalty on seed oil content caused by drought. The WRI transcription factor regulates DGAT expression [Brassica napus]; the expression of DGAT1 is found to be highly cold responsive and correlated with the cold tolerance in Brassica stricta lines [Boechera stricta]; up-regulated (activation of DGAT1 by a phenylalanine insertion in the maize (Zea mays) DGAT1) [Zea mays]; up-regulated (the R2R3-type MYB96 transcription factor is shown to regulate TAG biosynthesis by directly activating the expression of DGAT1 and PDAT1. DGAT1 expression is regulated by MYB96 through binding to the promoter of ABI4, whereas MYB96 regulates PDAT1 expression by directly binding to the PDAT1 promoter) [Brassica napus]
Localisation: endoplasmic reticulum membrane (an endoplasmic reticulum (ER) retrieval motif responsible for the steady state localization of DGAT2 protein in the ER is identified near the C-terminus of tung tree DGAT2) [Vernicia fordii]; membrane [Ricinus communis, Glycine max, Arabidopsis thaliana, Nicotiana tabacum, Tropaeolum majus, Brassica napus, Olea europaea, Euonymus alatus, Sesamum indicum, Cuphea avigera, Echium pitardii, Linum usitatissimum, Arachis hypogaea, Zea mays, Boechera stricta]; membrane (embedded in the membrane lipid bilayer) [Chlamydomonas reinhardtii, Nicotiana tabacum, Arachis hypogaea, Linum usitatissimum, Tropaeolum majus, Phaeodactylum tricornutum, Ricinus communis, Vernicia fordii, Glycine max, Brassica napus, Arabidopsis thaliana, Thraustochytrium aureum, Triadica sebifera, Olea europaea, Euonymus alatus, Sesamum indicum, Cuphea avigera var. pulcherrima, Umbelopsis ramanniana, Caenorhabditis elegans]; membrane (tung tree DGAT1 appears to have two termini localized in the cytosol, suggesting the presence of even-numbered transmembrane domains) [Vernicia fordii]; microsome [Arabidopsis thaliana]
Source tissue: flower [Arabidopsis thaliana]; leaf [Arabidopsis thaliana]; in Arabidopsis thaliana, DGAT1 is expressed in different plant organs such as leaves, roots, flowers, siliques, seeds, and seedlings, the last two of which exhibit the highest expression levels. The high expression of AtDGAT1 in developing seeds and pollen correlates with the ability of these organs to accumulate high amounts of TAG. In addition, DGAT1 is expressed at lower levels in shoots and roots of seedling, which are sites exhibiting active cell division and growth [Arabidopsis thaliana]; isozyme AtDGAT2 is expressed at a lower level in seeds compared to other tissues [Arabidopsis thaliana]; the expression level of soybean DGAT1 is much higher relative to DGAT2 throughout seed development [Glycine max, Zea mays]; pollen [Arabidopsis thaliana]; pollen (high DGAT1 expression) [Arabidopsis thaliana]; root [Arabidopsis thaliana]; seed [Ricinus communis, Vernicia fordii, Glycine max, Nicotiana tabacum, Tropaeolum majus, Brassica napus, Olea europaea, Euonymus alatus, Sesamum indicum, Cuphea avigera, Echium pitardii, Linum usitatissimum, Arachis hypogaea, Zea mays, Boechera stricta]; seed (developing seeds, high DGAT1 expression) [Arabidopsis thaliana]; seed (low expresssion of DGAT2) [Arabidopsis thaliana]; seedling [Arabidopsis thaliana]; seedling (high DGAT1 expression) [Arabidopsis thaliana]; shoot [Arabidopsis thaliana]; silique [Arabidopsis thaliana]; silique (high DGAT1 expression) [Arabidopsis thaliana]
Post-translational modification: phosphoprotein (purified BnaDGAT1 can be phosphorylated and inactivated by SnRK1. SnRK1 has also been found to act on the WRI transcription factor, which subsequently regulates DGAT expression) [Brassica napus]
Subunits: the N-terminal region of DGAT1 forms dimers and tetramers based on crosslinking experiments. The N-terminal region plays a role in self-oligomerization. N-terminal structure-function analysis of Brassica napus DGAT1, overview. The remainder of DGAT1 accounting for more than 75% of the enzyme contains the transmembrane dommain (TMD) and the catalytic sites. The TMD is expected to form helical bundles in the membrane, which agrees with the circular dichroism profile of purified BnaDGAT1 indicating the predominance of alpha-helices [Brassica napus]
Cloning: gene DGAT3, heterologous expression in Saccharomyces cerevisiae TAG-deficient mutant strain H1246 [Phaeodactylum tricornutum]
Purification: native enzyme [Arachis hypogaea]
Application: biotechnology (the enzymes catalyzing the terminal steps of triacylglycerol (TAG) formation, DGAT and PDAT play crucial roles in determining the flux of carbon into seed TAG and thus have been considered as the key targets for engineering oil production) [Arabidopsis thaliana, Phaeodactylum tricornutum, Ricinus communis, Vernicia fordii, Arachis hypogaea, Glycine max, Nicotiana tabacum, Tropaeolum majus, Brassica napus, Olea europaea, Euonymus alatus, Sesamum indicum, Cuphea avigera, Echium pitardii, Linum usitatissimum, Zea mays, Boechera stricta]
Names used: acyl-CoA:diacylglycerol acyltransferase [Phaeodactylum tricornutum, Ricinus communis, Vernicia fordii, Arachis hypogaea, Glycine max, Arabidopsis thaliana, Nicotiana tabacum, Tropaeolum majus, Brassica napus, Olea europaea, Euonymus alatus, Sesamum indicum, Cuphea avigera, Echium pitardii, Linum usitatissimum, Zea mays, Boechera stricta]; bifunctional wax synthase/DGAT [Arabidopsis thaliana]; DAGAT [Nicotiana tabacum]; DGAT [Phaeodactylum tricornutum, Ricinus communis, Vernicia fordii, Arachis hypogaea, Glycine max, Arabidopsis thaliana, Nicotiana tabacum, Tropaeolum majus, Brassica napus, Olea europaea, Euonymus alatus, Sesamum indicum, Cuphea avigera, Echium pitardii, Linum usitatissimum, Zea mays, Boechera stricta]; DGAT1 [Nicotiana tabacum, Arachis hypogaea, Linum usitatissimum, Tropaeolum majus, Ricinus communis, Mus musculus, Vernicia fordii, Glycine max, Brassica napus, Arabidopsis thaliana, Olea europaea, Euonymus alatus, Sesamum indicum, Cuphea avigera var. pulcherrima, Cuphea avigera, Echium pitardii, Boechera stricta]; DGAT1-2 [Zea mays]; DGAT1.a [Brassica napus]; DGAT1A [Glycine max]; DGAT1B [Glycine max]; DGAT2 [Chlamydomonas reinhardtii, Phaeodactylum tricornutum, Vernicia fordii, Brassica napus, Thraustochytrium aureum, Triadica sebifera, Caenorhabditis elegans, Ricinus communis, Arabidopsis thaliana]; DGAT2-1 [Linum usitatissimum]; DGAT2A [Umbelopsis ramanniana]; DGAT2b [Umbelopsis ramanniana]; DGAT3 [Phaeodactylum tricornutum, Arachis hypogaea, Arabidopsis thaliana]; diacylglycerol O-acyltransferase 2 [Vernicia fordii, Ricinus communis]; see also EC 2.3.1.75 [Arabidopsis thaliana]

Nguyen, T.; Xu, Y.; Abdel-Hameed, M.; Sorensen, J.L.; Singer, S.D.; Chen, G. Characterization of a type-2 diacylglycerol acyltransferase from Haematococcus pluvialis reveals possible allostery of the recombinant enzyme (2020), Lipids, 55, 425-433.
Organisms: Haematococcus lacustris, Haematococcus lacustris UTEX 2505
Protein: A0A699ZU33 [Haematococcus lacustris, Haematococcus lacustris UTEX 2505]
Natural substrates and products: acyl-CoA + 1,2-diacyl-sn-glycerol -> CoA + 1,2,3-triacylglycerol [Haematococcus lacustris, Haematococcus lacustris UTEX 2505]
Substrates and products: the TAG isolated from yeast producing HpDGAT2D contains about 80% of 18:1 and 16:1 and about 20% of 18:0 and 16:0, suggesting thatHpDGAT2D may have a lower preference for 16:0-containing substrate [Haematococcus lacustris, Haematococcus lacustris UTEX 2505]; oleoyl-CoA + 1,2-dioleoyl-sn-glycerol -> CoA + 1,2,3-trioleoyl-sn-glycerol [Haematococcus lacustris, Haematococcus lacustris UTEX 2505]
Metals and ions: Mg2+ (required) [Haematococcus lacustris]
KM: Michaelis-Menten or allosteric sigmoidal kinetics [Haematococcus lacustris]
Function: metabolism (diacylglycerol acyltransferase (DGAT) catalyzes the last step of the acyl-CoA-dependent triacylglycerol (TAG) biosynthesis and appears to represent a bottleneck in algal TAG formation. In Haematococcus pluvialis, the fatty acid composition of total lipids and TAG is changed when the algae cells are subjected to light stress, in which 16:0, 18:1, and 18:2 increase with the concomitant decreases in 18:3) [Haematococcus lacustris]
Localisation: membrane (isozymes HpDGAT2B and HpDGAT2D contain two transmembrane domains each, while isozymes HpDGAT2A and HpDGAT2E do not) [Haematococcus lacustris]; microsome [Haematococcus lacustris]
Molecular weight: 25275 Da (HpDGAT2A isozyme, sequence calculation) [Haematococcus lacustris]; 34864 Da (HpDGAT2E isozyme, sequence calculation) [Haematococcus lacustris]; 37606 Da (HpDGAT2D isozyme, sequence calculation) [Haematococcus lacustris]; 39912 Da (HpDGAT2B isozyme, sequence calculation) [Haematococcus lacustris]
pH optimum: 7.4 (assay at) [Haematococcus lacustris]
Temperature optimum: 30 °C (assay at) [Haematococcus lacustris]
pI: 9.54 (isoelectric focusing, HpDGAT2D isozyme) [Haematococcus lacustris]; 9.6 (isoelectric focusing, HpDGAT2B isozyme) [Haematococcus lacustris]; 9.72 (isoelectric focusing, HpDGAT2E isozyme) [Haematococcus lacustris]; 9.86 (isoelectric focusing, HpDGAT2A isozyme) [Haematococcus lacustris]
Cloning: gene DGAT2, identified from a transcriptome database, DNA and amino acid sequence determination and analysis of DGAT2 isozymes, DGAT2A, DGAT2B, DGAT2D, and DGAT2E, sequence comparisons and phylogenetic analysis, recombinant expression in TAG-deficient Saccharomyces cerevisiae strain H1246. Triacylglycerol (TAG) is synthesized with expression of HpDGAT2A and HPDGAT2D, but no TAG is detected in cells expressing HpDGAT2B and HpDGAT2E [Haematococcus lacustris]
Names used: DGAT [Haematococcus lacustris]; DGAT2 [Haematococcus lacustris]; diacylglycerol acyltransferase [Haematococcus lacustris]; HpDGAT2A [Haematococcus lacustris]; HpDGAT2B [Haematococcus lacustris]; HpDGAT2D [Haematococcus lacustris]; HpDGAT2E [Haematococcus lacustris]

Klaitong, P.; Fa-Aroonsawat, S.; Chungjatupornchai, W. Accelerated triacylglycerol production and altered fatty acid composition in oleaginous microalga Neochloris oleoabundans by overexpression of diacylglycerol acyltransferase 2 (2017), Microb. Cell Fact., 16, 61 .
Organisms: Ettlia oleoabundans, Ettlia oleoabundans UTEX 1185
Protein: A0A096XN58 [Ettlia oleoabundans, Ettlia oleoabundans UTEX 1185]
Natural substrates and products: acyl-CoA + 1,2-diacyl-sn-glycerol -> CoA + 1,2,3-triacylglycerol [Ettlia oleoabundans, Ettlia oleoabundans UTEX 1185]
Variants: construction of an engineered strain of oleaginous microalga Neochloris oleoabundans with accelerated triacylglycerol production and altered fatty acid composition by overexpression of endogenous diacylglycerol acyltransferase 2, phenotype, overview [Ettlia oleoabundans]
Cloning: gene DGAT2, DNA and amino acid sequence determination and analysis, recombinant expression of NeoDGAT2 cDNA under the control of HSP70-RBCS2 (AR) promoter or beta2-tubulin (beta2-Tub) promoter, both of Chlamydomonas reinhardtii from plasmids pAR-DGAT2 and pB2-DGAT2 in Neochloris oleoabundans cells [Ettlia oleoabundans]
Names used: DGAT2 [Ettlia oleoabundans]; diacylglycerol acyltransferase 2 [Ettlia oleoabundans]; NeoDGAT2 [Ettlia oleoabundans]

Chhikara, S.; Abdullah, H.M.; Akbari, P.; Schnell, D.; Dhankher, O.P. Engineering Camelina sativa (L.) Crantz for enhanced oil and seed yields by combining diacylglycerol acyltransferase1 and glycerol-3-phosphate dehydrogenase expression (2018), Plant Biotechnol. J., 16, 1034-1045 .
Organisms: Arabidopsis thaliana
Protein: DGAT1 (Q9SLD2)
Natural substrates and products: acyl-CoA + 1,2-diacyl-sn-glycerol -> CoA + 1,2,3-triacylglycerol
Function: metabolism (DGAT1 enzyme is evidenced to be a major determining factor for oil quantity and fatty acid composition of seed oils in several crops)
Variants: engineering transgenic Camelina sativa plants for enhanced oil and seed yields by combining heterologous expression of Arabidopsis thaliana diacylglycerol acyltransferase1 (DGAT1) and Saccharomyces cerevisiae cytosolic glycerol-3-phosphate dehydrogenase (GPD1) genes under the control of seed-specific promoters. Plants co-expressing DGAT1 and GPD1 exhibit up to 13% higher seed oil content and up to 52% increase in seed mass compared to wild-type plants. Further, DGAT1- and GDP1-coexpressing lines show significantly higher seed and oil yields on a dry weight basis than the wild-type controls or plants expressing DGAT1 and GPD1 alone. The oil harvest index (g oil per g total dry matter) for DGTA1- and GPD1-co-expressing lines is almost twofold higher as compared to wild-type and the lines expressing DGAT1 and GPD1 alone. Evaluation of the effect of stacking the two genes on achieving a synergistic effect on the flux through the TAG synthesis pathway, and thereby further increasing the oil yield. GDP1 and DGAT1 overexpression has no effect on seed germination and early seedling growth; S205A (site-directed mutagenesis, mutant DGAT1m is less effective compared to wild-type in increasing seed mass, seed size and seed yield in the transgenic Camelina sativa plants when coexpressed with yeast GPD1)
Cloning: gene DGAT1, seed-specific co-overexpression of AtDGAT1 and ScGPD1 codon-optimized genes in Camelina sativa cv. Suneson, increasing seed mass, seed size and seed yield in the transgenic plants, recombinant co-expression also with mutant DGATm, the glycinin promoter from Glycine max is selected to drive the expression of DGAT1, transfection using the Agrobacterium tumefaciens strain GV3101 method. Quantitative real-time PCR enzyme expression analysis and phenotypes, overview
Application: biofuel production (combining the overexpression of TAG biosynthetic genes, DGAT1 and GPD1, appears to be a positive strategy to achieve a synergistic effect on the flux through the TAG synthesis pathway, and thereby further increase the oil yield of Camelina sativa, application of genetic engineering approaches to boost the metabolic flux of carbon into seed oils); biotechnology (combining the overexpression of TAG biosynthetic genes, DGAT1 and GPD1, appears to be a positive strategy to achieve a synergistic effect on the flux through the TAG synthesis pathway, and thereby further increase the oil yield of Camelina sativa, application of genetic engineering approaches to boost the metabolic flux of carbon into seed oils)
Names used: acyl-CoA-dependent diacylglycerol acyltransferase; DGAT1; diacylglycerol acyltransferase1

Liu, D.; Ji, H.; Yang, Z. Functional characterization of three novel genes encoding diacylglycerol acyltransferase (DGAT) from oil-rich tubers of Cyperus esculentus (2020), Plant Cell Physiol., 61, 118-129 .
Organisms: Cyperus esculentus
Protein: var. sativus
Natural substrates and products: acyl-CoA + 1,2-diacyl-sn-glycerol -> CoA + 1,2,3-triacylglycerol
Substrates and products: isozyme CeDGAT2b from Cyperus esculentus might have a preference for unsaturated fatty acids such as oleic acid as substrates for the production of triacylglycerol (TAG) in tubers
Function: metabolism (the isozyme of DGAT in Cyperus esculentus are involved in the triacylglycerol (TAG) biosynthesis)
Localisation: membrane
Source tissue: leaf (highest expression level for CeDGAT1); spatiotemporal expression analysis of the isozymes in different tissues of Cyperus esculentus, distinct expression patterns of the CeDGAT isozyme genes are observed in the different tissues, maybe also reflecting their potential role in triacylglycerol (TAG) biosynthesis; root (highest expression level for CeDGAT1); tuber (highest expression level for CeDGAT2b, lowest for CeDGAT2a)
Variants: functional overexpression of CeDGAT2b in yeast mutant and Arabidopsis TAG1 mutant and wild-type lines not only enhances TAG contents but also modifies the fatty acid compositions of TAG. The expression of CeDGAT2b rescues the seed phenotype of Arabidopsis thaliana TAG1 mutant ABX45
Cloning: genes CeDGAT1, CeDGAT2a, and CeDGAT2b, functional overexpression of the isozymes in yeast mutant strain H1246, and in Arabidopsis thaliana seeds of TAG1 mutant and wild-type lines via Agrobacterium tumefaciens strain EHA105 transfection method, quantitative RT-PCR enzyme expression analysis
Names used: CeDGAT1; CeDGAT2a; CeDGAT2b

Xu, Y.; Caldo, K.M.P.; Falarz, L.; Jayawardhane, K.; Chen, G. Kinetic improvement of an algal diacylglycerol acyltransferase 1 via fusion with an acyl-CoA binding protein (2020), Plant J., 102, 856-871.
Organisms: Chromochloris zofingiensis
Protein: A0A411PNL0
Natural substrates and products: acyl-CoA + 1,2-diacyl-sn-glycerol -> CoA + 1,2,3-triacylglycerol
Substrates and products: oleoyl-CoA + 1,2-dioleoyl-sn-glycerol -> CoA + 1,2,3-trioleoylglycerol
Inhibitors (-): acyl-CoA (substrate inhibition of DGAT1, acyl-CoA binding protein AtACBP6 from Arabidopsis thaliana slightly enhances the substrate inhibition of DGAT1 at the acyl-CoA concentrations above 0.01 mM)
Function: evolution (the evolutionary and sequence analyses revealed that CzDGAT1 and other green microalgal DGAT1 are closely related to the plant DGAT1 clade. But algal DGAT1 may have different evolutionary and structural features from plant and animal DGAT1 with respect to the hydrophilic N-terminal domain. This domain is predicted to be present in a less disordered state in CzDGAT1 than that of animal/plant DGAT1. The two isoforms of DGAT1 from the green microalga Chromochloris zofingiensis have very distinct features. They share 39.9% amino acid pairwise identity and have very different lengths mainly attributable to the variable N-terminal regions); malfunction (although the N-terminal domain of algal DGAT1 is not necessary for acyltransferase activity of CzDGAT1, its removal leads to huge decreases in CzDGAT1 enzyme activity, which cannot be restored by fusion with an acyl-CoA binding protein AtACBP6 from Arabidopsis thaliana. Replacement of the N-terminal region by ACBP in CzDGAT1 (ACBP-fused CzDGAT1107-550) is not able to restore or improve the enzyme activity suggesting that the N-terminus may function as a regulatory domain rather than as an acyl-CoA binding site)
Variants: kinetic improvement of an algal diacylglycerol acyltransferase 1 via fusion with an acyl-CoA binding protein AtACBP6 from Arabidosis thaliana (UniProt ID P57752), generation of N-terminally truncated DGAT1 versions as fusion proteins: ACBP-CzDGAT11-550, ACBP-CzDGAT181-550, and ACBP-CzDGAT1107-550. The coding sequences of AtACBP6 and variant CzDGAT1s are individually amplified and the resulting amplicons are fused using overlap extension PCR. Fusion of ACBP to the N-terminus of the full-length CzDGAT1 not only augments the protein accumulation levels in yeast and tobacco leaves but also kinetically improves the enzyme. ACBP-fused DGAT1 is more effective in improving the oil contents of yeast cells and vegetative tissues than the native DGAT1
pH optimum: 7.4 (assay at)
Temperature optimum: 30 °C (assay at)
Cloning: gene DGAT1, transient expression of N-terminally truncated CzDGAT1 variants and of the ACBP-fused versions in Nicotiana benthamiana leaves for lipid production using the transformation method via Agrobacterium tumefaciens GV3101 cells
Names used: CzDGAT1B; DGAT1; diacylglycerol acyltransferase 1

Liu, J.; Han, D.; Yoon, K.; Hu, Q.; Li, Y. Characterization of type 2 diacylglycerol acyltransferases in Chlamydomonas reinhardtii reveals their distinct substrate specificities and functions in triacylglycerol biosynthesis (2016), Plant J., 86, 3-19 .
Organisms: Chlamydomonas reinhardtii
Protein: CHLRE_06g299050v5 (A8INZ7), A8J110, DGTT1 (H6V962) (CHLRE_06g299050v5 (A8INZ7): wild-type strain CC-1690 (mt+), cell wall-deficient strain CC-503 (mt+ cw92), and sta6 mutant (CC-4348); A8J110: wild-type strain CC-1690 (mt+), cell wall-deficient strain CC-503 (mt+ cw92), and sta6 mutant (CC-4348); DGTT1 (H6V962): wild-type strain CC-1690 (mt+), cell wall-deficient strain CC-503 (mt+ cw92), and sta6 mutant (CC-4348))
Natural substrates and products: acyl-CoA + 1,2-diacyl-sn-glycerol -> CoA + 1,2,3-triacylglycerol
Substrates and products: acyl-CoA + 1,2-di-alpha-linolenoyl-sn-glycerol -> CoA + 1,2-di-alpha-linolenoyl-3-acylglycerol; acyl-CoA + 1,2-di-alpha-linolenoyl-sn-glycerol -> CoA + 1,2-di-alpha-linolenoyl-3-acylglycerol (low activity with the DAG substrate); acyl-CoA + 1,2-dilinoleoyl-sn-glycerol -> CoA + 1,2-dilinoleoyl-3-acylglycerol; acyl-CoA + 1,2-dilinoleoyl-sn-glycerol -> CoA + 1,2-dilinoleoyl-3-acylglycerol (low activity with the DAG substrate); acyl-CoA + 1,2-dioleoyl-sn-glycerol -> CoA + 1,2-oleoyl-3-acylglycerol; acyl-CoA + 1,2-dioleoyl-sn-glycerol -> CoA + 1,2-oleoyl-3-acylglycerol (low activity with the DAG substrate); acyl-CoA + 1,2-dipalmitoyl-sn-glycerol -> CoA + 1,2-dipalmitoyl-3-acylglycerol; acyl-CoA + 1,2-dipalmitoyl-sn-glycerol -> CoA + 1,2-dipalmitoyl-3-acylglycerol (low activity with the DAG substrate); acyl-CoA + 1,2-hexadec-9-enoyl-sn-glycerol -> CoA + 1,2-dihexadec-9-enoyl-3-acylglycerol; acyl-CoA + 1,3-dioleoyl-sn-glycerol -> CoA + 1,3-dioleoyl-2-acylglycerol; acyl-CoA + 1,3-dioleoyl-sn-glycerol -> CoA + 1,3-dioleoyl-2-acylglycerol (low activity with the DAG substrate); acyl-CoA + 1-oleoyl-2-palmitoyl-sn-glycerol -> CoA + 1-oleoyl-2-palmitoyl-3-acylglycerol; acyl-CoA + 1-palmitoyl-2-oleoyl-sn-glycerol -> CoA + 1-palmitoyl-2-oleoyl-3-acylglycerol; alpha-linolenoyl-CoA + 1,2-diacyl-sn-glycerol -> CoA + 1,2-diacyl-3-alpha-linolenoylglycerol; alpha-linolenoyl-CoA + 1,2-diacyl-sn-glycerol -> CoA + 1,2-diacyl-3-alpha-linolenoylglycerol (best acyl-CoA substrate); docosahexaenoyl-CoA + 1,2-diacyl-sn-glycerol -> CoA + 1,2-diacyl-3-docosahexaenoylglycerol; eicosapentaenoyl-CoA + 1,2-diacyl-sn-glycerol -> CoA + 1,2-diacyl-3-eicosapentaenoylglycerol; gamma-linolenoyl-CoA + 1,2-diacyl-sn-glycerol -> CoA + 1,2-diacyl-3-gamma-linolenoylglycerol; hexadec-9-enoyl-CoA + 1,2-diacyl-sn-glycerol -> CoA + 1,2-diacyl-3-hexadec-9-enoylglycerol; hexadec-9-enoyl-CoA + 1,2-diacyl-sn-glycerol -> CoA + 1,2-diacyl-3-hexadec-9-enoylglycerol (best acyl-CoA subbstrate); hexadec-9-enoyl-CoA + 1,2-diacyl-sn-glycerol -> CoA + 1,2-diacyl-3-hexadec-9-enoylglycerol (preferred acyl-CoA substrate); lignoceryl-CoA + 1,2-diacyl-sn-glycerol -> CoA + 1,2-diacyl-3-lignocerylglycerol; linoleoyl-CoA + 1,2-diacyl-sn-glycerol -> CoA + 1,2-diacyl-3-linoleoylglycerol; distinct substrate specificities of three DGTT isozymes, overview. CrDGTT1 prefers polyunsaturated acyl CoAs, CrDGTT2 prefers monounsaturated acyl CoAs, and CrDGTT3 prefers C16 CoAs. When diacylglycerol is used as the substrate, CrDGTT1 prefers C16 over C18 in the sn-2 position of the glycerol backbone, but CrDGTT2 and CrDGTT3 prefer C18 over C16. CrDGTT2 exhibits a preference for monounsaturated acyl CoAs over saturated ones. When supplied with acyl CoAs of the same acyl chain length, CrDGTT2, unlike CrDGTT1, shows only a slight preference for polyunsaturated acyl CoAs over monounsaturated ones. CrDGTT2 shows comparable activities toward C16:0 and C18:0 CoAs, for unsaturated acyl CoAs, it has similar activity toward C16:1 and C18:1 CoAs. CrDGTT2 also shows strong activity toward C20:5n3 and C22:6n3 CoAs; distinct substrate specificities of three DGTT isozymes, overview. CrDGTT1 prefers polyunsaturated acyl CoAs, CrDGTT2 prefers monounsaturated acyl CoAs, and CrDGTT3 prefers C16 CoAs. When diacylglycerol is used as the substrate, CrDGTT1 prefers C16 over C18 in the sn-2 position of the glycerol backbone, but CrDGTT2 and CrDGTT3 prefer C18 over C16. CrDGTT3 shows low activity toward polyunsaturated acyl CoAs and prefers C16 CoAs, particularly C16:1 CoA, over C18 and other longer-chain fatty acyl CoAs; distinct substrate specificities of three DGTT isozymes, overview. CrDGTT1 prefers polyunsaturated acyl CoAs, CrDGTT2 prefers monounsaturated acyl CoAs, and CrDGTT3 prefers C16 CoAs. When diacylglycerol is used as the substrate, CrDGTT1 prefers C16 over C18 in the sn-2 position of the glycerol backbone, but CrDGTT2 and CrDGTT3 prefer C18 over C16. Unsaturated acyl CoAs, particularly polyunsaturated acyl CoAs, are the preferred substrates for CrDGTT1. CrDGTT1 has a considerably higher activity toward C16:1 than C16:0. For C18 CoAs, CrDGTT1 has the greatest activity toward C18:3n, followed by C18:2, C18:1n9, and C18:0. CrDGTT1 prefers shorter-chain acyl CoAs when the number of double bonds is the same, for instance, C16:0 and C16:1 result in a greater level of TAG accumulation than C18:0 and C18:1, respectively. CrDGTT1 is also shown to have strong activity toward C20:5n3 and C22:6n3 CoAs. When using C18:3n6(d6) CoA as the acyl donor, CrDGTT1 shows strong and comparable activity toward C16:1/C16:1, C18:1n9/C16:0, C16:0/C18:1n9, and C18:1n9/C18:1n9 DAGs, but weak or no activity toward C16:0/C16:0, 1,3-C18:1n9/C18:1n9, C18:2/C18:2, and C18:3n3/C18:3n3 DAGs
Substrates and products: oleoyl-CoA + 1,2-diacyl-sn-glycerol -> CoA + 1,2-diacyl-3-oleoylglycerol; palmitoyl-CoA + 1,2-diacyl-sn-glycerol -> CoA + 1,2-diacyl-3-palmitoylglycerol; palmitoyl-CoA + 1,2-diacyl-sn-glycerol -> CoA + 1,2-diacyl-3-palmitoylglycerol (good acyl-CoA substrate); stearoyl-CoA + 1,2-diacyl-sn-glycerol -> CoA + 1,2-diacyl-3-stearoylglycerol
Metals and ions: Mg2+ (required)
Function: malfunction (in vivo knockdown of CrDGTT1, CrDGTT2 or CrDGTT3 results in 20-35% decreases in TAG content and a reduction of specific TAG fatty acids, in agreement with the findings of the in vitro assay and fatty acid feeding test); physiological function (isozymes CrDGTT1, CrDGTT2 and CrDGTT3 possess distinct specificities toward acyl CoAs and diacylglycerols, and may work in concert spatially and temporally to synthesize diverse triacylglycerol (TAG) species in Chlamydomonas reinhardtii); physiological function (isozymes CrDGTT1, CrDGTT2 and CrDGTT3 possess distinct specificities toward acyl CoAs and diacylglycerols, and may work in concert spatially and temporally to synthesize diverse triacylglycerol (TAG) species in Chlamydomonas reinhardtii. rDGTT1 is shown to prefer prokaryotic lipid substrates and probably resides in both the endoplasmic reticulum and chloroplast envelope, indicating its role in prokaryotic and eukaryotic TAG biosynthesis. Role of isozyme CrDGTT1 in TAG biosynthesis, overview)
Localisation: chloroplast envelope; endoplasmic reticulum membrane; lipid droplet; membrane; thylakoid membrane
pH optimum: 7.5 (assay at)
Temperature optimum: 30 °C (assay at)
Cloning: gene DGTT1, quantitative real-time PCR enzyme expression analysis, recombinant expression of the isozyme in TAG-deficient Saccharomyces cerevisiae strain H1246 microsomes, expression of CrDGTT1 restores TAG biosynthesis; gene DGTT2, quantitative real-time PCR enzyme expression analysis, recombinant expression of the isozyme in TAG-deficient Saccharomyces cerevisiae strain H1246 microsomes, expression of CrDGTT2 restores TAG biosynthesis; gene DGTT3, quantitative real-time PCR enzyme expression analysis, recombinant expression of the isozyme in TAG-deficient Saccharomyces cerevisiae strain H1246 microsomes, expression of CrDGTT3 restores TAG biosynthesis
Names used: CrDGTT1; CrDGTT2; CrDGTT3; DGAT; DGTT; diacylglycerol acyltransferase; type 2 DGAT